oximidine I, 17Z-oximidine III, oximidine IV, oximidine V and 1 more biosynthetic gene cluster from Pseudomonas baetica a390 (MIBiG BGC0002806)

Organism: Pseudomonas baetica a390 (NCBI taxon 674054)
Biosynthetic class: NRPS, Type I (thioesterases oxiJ; release by macrolactonization [PMID 37218580]); PKS, Type I (ketide length 11)
Locus: PKLC01000016, positions 613752-688705. Evidence linking the locus to the compound: Knock-out studies [PMID 37218580]; Enzymatic assays [PMID 37218580]
Annotation: completeness complete, quality questionable, entry pending.

Compounds
- oximidine I: C23H24N2O7, 440.1583 Da; class Macrocyclic polyketide, Lactone; moieties oxime, benzolactone enamide; SMILES OC1=CC=CC(/C=C/C=C\[C@@H](O2)[C@@H]2[C@H](O)[C@H](C/C=C\NC(/C=C\C=N\OC)=O)O3)=C1C3=O; bioactivity: cytotoxic at 0.00015 micromolar; structure evidence: NMR [PMID 37218580]; database ids npatlas:NPA004585
- 17Z-oximidine III: C23H24N2O6, 424.1634 Da; class Macrocyclic polyketide, Lactone; moieties oxime, benzolactone enamide; SMILES OC1=CC=CC(/C=C/C=C\[C@@H](O2)[C@@H]2C[C@H](C/C=C\NC(/C=C\C=N\OC)=O)O3)=C1C3=O; bioactivity: cytotoxic at 0.017 micromolar; structure evidence: NMR [PMID 37218580]
- oximidine IV: C23H24N2O7, 440.1583 Da; class Macrocyclic polyketide, Lactone; moieties oxime, benzolactone enamide; SMILES OC1=CC=CC(/C=C/[C@H](O2)[C@H]2[C@@H]3[C@@H](O3)C[C@H](C/C=C\NC(/C=C\C=N\OC)=O)O4)=C1C4=O; bioactivity: cytotoxic at 0.42 micromolar; structure evidence: NMR [PMID 37218580]
- oximidine V: C23H24N2O6, 424.1634 Da; class Macrocyclic polyketide, Lactone; moieties oxime, benzolactone enamide; SMILES OC1=CC=CC(/C=C/C=C\[C@@H](O)/C=C/[C@H](C/C=C\NC(/C=C\C=N\OC)=O)O2)=C1C2=O; bioactivity: cytotoxic at 0.0072 micromolar; structure evidence: NMR [PMID 37218580]
- deoxy-oximidine: C23H24N2O5, 408.1685 Da; class Macrocyclic polyketide, Lactone; moieties oxime, benzolactone enamide; SMILES OC1=CC=CC(/C=C/C=C\C=C/C[C@H](C/C=C\NC(/C=C\C=N\OC)=O)O2)=C1C2=O; bioactivity: cytotoxic at 0.007 micromolar; structure evidence: NMR [PMID 37218580]

Genes, in cluster order
- C0J26_09360 (PTC20174.1; 256 aa, + strand): trans-aconitate 2-methyltransferase. predicted role: biosynthetic, additional
- C0J26_09365 (PTC20175.1; 242 aa, - strand): class I SAM-dependent methyltransferase. predicted role: biosynthetic, additional
- C0J26_09370 (PTC20176.1; 120 aa, + strand): hypothetical protein
- C0J26_09375 (PTC20177.1; 419 aa, - strand): type II toxin-antitoxin system HipA family toxin
- C0J26_09380 (PTC20178.1; 105 aa, - strand): XRE family transcriptional regulator
- C0J26_09385 (PTC20179.1; 135 aa, - strand): hypothetical protein
- C0J26_09390 (PTC20448.1; 62 aa, - strand): hypothetical protein
- C0J26_09395 (PTC20180.1; 408 aa, + strand): hypothetical protein. predicted role: other
- C0J26_09400 (PTC20181.1; 322 aa, - strand): hypothetical protein
- C0J26_09405 (8 aa, + strand): hypothetical protein
- C0J26_09410 (217 aa, - strand): lipase
- C0J26_09415 (PTC20182.1; 343 aa, - strand): hypothetical protein
- C0J26_09420 (330 aa, - strand): perosamine synthase. predicted role: biosynthetic, additional; domains DegT_DnrJ_EryC1
- C0J26_09425 (20 aa, - strand): hypothetical protein
- fabD (C0J26_09430, PTC20183.1; 626 aa, + strand): [acyl-carrier-protein] S-malonyltransferase. predicted role: biosynthetic; domain order PKS_AT - PKS_AT
- C0J26_09435 (PTC20184.1; 1783 aa, + strand): hypothetical protein. predicted role: biosynthetic; domain order AMP-binding - PP-binding - PKS_KS(Trans-AT-KS) - Trans-AT_docking
- C0J26_09440 (PTC20185.1; 138 aa, + strand): hypothetical protein. predicted role: biosynthetic, additional; domain order PKS_PP
- C0J26_09445 (PTC20186.1; 1176 aa, + strand): hypothetical protein. predicted role: biosynthetic; domain order PKS_KS(Trans-AT-KS) - Trans-AT_docking
- C0J26_09450 (PTC20187.1; 2772 aa, + strand): hypothetical protein. predicted role: biosynthetic; domain order ACP_beta - PKS_KS(Trans-AT-KS) - Trans-AT_docking - PKS_DH2 - PKS_KR - PP-binding - Condensation_LCL - AMP-binding - PCP
- C0J26_09455 (PTC20188.1; 5428 aa, + strand): hypothetical protein. predicted role: biosynthetic; domain order PKS_KS(Trans-AT-KS) - Trans-AT_docking - PKS_DH2 - PKS_KR - PKS_PP - PP-binding - PKS_KS(Trans-AT-KS) - Trans-AT_docking - PKS_KR - PP-binding - PKS_KS(Trans-AT-KS) - PKS_DH2 - PKS_KR - PKS_PP - PKS_KS(Trans-AT-KS) - Trans-AT_docking - PKS_KR
- C0J26_09460 (PTC20189.1; 680 aa, + strand): hypothetical protein. predicted role: biosynthetic; domain order PKS_PP - PKS_KS(Trans-AT-KS)
- C0J26_09465 (PTC20190.1; 1968 aa, + strand): hypothetical protein. predicted role: biosynthetic; domain order PKS_DH - ACP - PKS_DH2 - PKS_KS(Trans-AT-KS) - Trans-AT_docking - PKS_KR - PP-binding
- C0J26_09470 (PTC20191.1; 455 aa, + strand): hypothetical protein. predicted role: biosynthetic; domain order PKS_KS(Trans-AT-KS)
- C0J26_09475 (PTC20192.1; 3813 aa, + strand): hypothetical protein. predicted role: biosynthetic; domain order PKS_DH2 - PP-binding - PKS_KS(Trans-AT-KS) - Trans-AT_docking - PKS_PP - PKS_KS(Trans-AT-KS) - PKS_DHt - PKS_KR - ACP - PKS_KS(Hybrid-KS) - PKS_DH - PP-binding - Thioesterase
- C0J26_09480 (PTC20193.1; 473 aa, + strand): hypothetical protein. predicted role: biosynthetic, additional; domains p450
- C0J26_09485 (PTC20194.1; 251 aa, + strand): hypothetical protein. predicted role: biosynthetic, additional; domains Metallophos_2
- C0J26_09490 (PTC20195.1; 267 aa, + strand): 4-phosphopantetheinyl transferase. predicted role: biosynthetic, additional; domain order ACPS
- C0J26_09495 (158 aa, + strand): hypothetical protein
- C0J26_09500 (125 aa, - strand): pyocin
- C0J26_09505 (53 aa, - strand): hypothetical protein

Enzyme order: [oxiA]+oxiB => (E)-2-(hydroxyimino)acetic acid (O=C(O)/C=N/O), module 1 [doi:10.1002/anie.202304476]
Enzyme order: oxiC+oxiD => (E)-2-(methoxyimino)acetic acid (O=C(O)/C=N/OC), module 1 [doi:10.1002/anie.202304476]

References: PMID 37218580, doi:10.1002/anie.202304476